Gusacitinib (USAN/INN)
KEGG drug D11676

## Properties
* Formula: C24H28N8O2
* Exact mass: 460.2335
* Mol weight: 460.53

## Efficacy
* Antineoplastic

## Targets
* JAK1
* JAK2
* JAK3
* SYK

## Pathways of the targets
* PI3K-Akt signaling pathway (hsa04151)
* JAK-STAT signaling pathway (hsa04630)

## Class
* Antineoplastic
* DG01918  Tyrosine kinase inhibitor
* Anti-inflammatory
* DG01985  Disease modifying anti-rheumatic drug (DMARD)
* DG02020  JAK inhibitor

## Classification
* Drug groups > Antineoplastic > DG01918  Tyrosine kinase inhibitor > DG03080  Gusacitinib
* Drug groups > Anti-inflammatory > DG01985  Disease modifying anti-rheumatic drug (DMARD) > DG02020  JAK inhibitor > DG03080  Gusacitinib
* Target-based classification of drugs > Protein kinases > Non-receptor tyrosine kinases > SYK family > SYK
* Target-based classification of drugs > Protein kinases > Non-receptor tyrosine kinases > JAK family > JAK1
* Target-based classification of drugs > Protein kinases > Non-receptor tyrosine kinases > JAK family > JAK2
* Target-based classification of drugs > Protein kinases > Non-receptor tyrosine kinases > JAK family > JAK3

## Comment
* Treatment of autoimmune disorders and hematological cancers
* Chemical structure group: DG03080

## Cross-references
* CAS: 1425381-60-7
* PubChem: 405226543
